Reaction: UDP (MNXM1102128) + 6-(2,6-Bis[N-acetyl-beta-D-glucosaminyl]-alpha-D-mannosyl)-beta-D-mannosyl-R (MNXM737294) = UDP-N-acetyl-alpha-D-glucosamine (MNXM1104529) + 6-(2-[N-Acetyl-beta-D-glucosaminyl]-alpha-D-mannosyl)-beta-D-mannosyl-R (MNXM163218)
Not balanced or not checked.
Compounds:
- UDP (MNXM1102128; chebi:58223), C9H11N2O12P2, charge -3, SMILES O=C1C=CN([C@@H]2O[C@H](COP(=O)([O-])OP(=O)([O-])[O-])[C@@H](O)[C@H]2O)C(=O)N1
- 6-(2,6-Bis[N-acetyl-beta-D-glucosaminyl]-alpha-D-mannosyl)-beta-D-mannosyl-R (MNXM737294; keggC:C05159), C28H47N2O21*, charge 0, SMILES [*]O[C@@H]1O[C@H](CO[C@H]2O[C@H](CO[C@@H]3O[C@H](CO)[C@@H](O)[C@H](O)[C@H]3NC(C)=O)[C@@H](O)[C@H](O)[C@@H]2O[C@@H]2O[C@H](CO)[C@@H](O)[C@H](O)[C@H]2NC(C)=O)[C@@H](O)[C@H](O)[C@@H]1O
- UDP-N-acetyl-alpha-D-glucosamine (MNXM1104529; chebi:57705), C17H25N3O17P2, charge -2, SMILES CC(=O)N[C@H]1[C@@H](OP(=O)([O-])OP(=O)([O-])OC[C@H]2O[C@@H](N3C=CC(=O)NC3=O)[C@H](O)[C@@H]2O)O[C@H](CO)[C@@H](O)[C@@H]1O
- 6-(2-[N-Acetyl-beta-D-glucosaminyl]-alpha-D-mannosyl)-beta-D-mannosyl-R (MNXM163218; keggC:C04944), C20H34NO16*, charge 0, SMILES [*]O[C@@H]1O[C@H](CO[C@H]2O[C@H](CO)[C@@H](O)[C@H](O)[C@@H]2O[C@@H]2O[C@H](CO)[C@@H](O)[C@H](O)[C@H]2NC(C)=O)[C@@H](O)[C@H](O)[C@@H]1O

The same reaction in each source database:
- KEGG: UDP-N-acetyl-alpha-D-glucosamine + 6-(2-[N-Acetyl-beta-D-glucosaminyl]-alpha-D-mannosyl)-beta-D-mannosyl-R <=> UDP + 6-(2,6-Bis[N-acetyl-beta-D-glucosaminyl]-alpha-D-mannosyl)-beta-D-mannosyl-R
- ModelSEED: UDP-N-acetylglucosamine + 6-(2-[N-Acetyl-beta-D-glucosaminyl]-alpha-D-mannosyl)-beta-D- mannosyl-R = UDP + 6-(2,6-Bis[N-acetyl-beta-D-glucosaminyl]-alpha-D-mannosyl)-beta-D- mannosyl-R

Names: UDP-N-acetyl-D-glucosamine:6-[2-(N-acetyl-beta-D-glucosaminyl)-alpha-D-mannosyl]-glycoprotein 6-beta-N-acetyl-D-glucosaminyltransferase; 6-beta-N-acetyl-D-glucosaminyltransferase; R04665; UDP-N-acetyl-D-glucosamine:6-[2-(N-acetyl-beta-D-glucosaminyl)-; alpha-D-mannosyl]-glycoprotein; alpha-1,6-mannosyl-glycoprotein 6-beta-N-acetylglucosaminyltransferase
EC numbers: 2.4.1.155 (alpha-1,6-mannosyl-glycoprotein 6-beta-N-acetylglucosaminyltransferase)
Source identifiers: KEGG R04665, ModelSEED rxn03187
MetaNetX MNXR109032
